AMOTL1 (Homo sapiens): relations recorded in PhosphoSitePlus

AMOTL1 has its phosphorylation controlled by PRKAA1 [PMID 19651622, 20363803, 22496350, 22617229, 23186163, 23312004 and 6 more].